MNXR189323: Ni-sirohydrochlorin a,c-diamide reductive cyclase

Reaction: dihydrocorphinate (MNXM1101291) + 3 a reduced two electron carrier (MNXM36) + ATP (MNXM3) + H2O (WATER) = ADP (MNXM40333) + 15,17(3)-seco-F430-17(3)-acid (MNXM7345) + 3 Acceptor (MNXM8975) + phosphate (MNXM9)
Not balanced or not checked.
Compounds:
- dihydrocorphinate (MNXM1101291; seedM:cpd24796), C42H40N6NiO14, charge -6, SMILES C[C@@]1(CC(N)=O)C2=CC3=C(CC(=O)[O-])C(CCC(=O)[O-])=C4C=C5C(CCC(=O)[O-])=C(CC(=O)[O-])C6=C[C+]7[C@@H](CCC(=O)[O-])[C@](C)(CC(N)=O)C8=CC(=[N+]2[Ni-2](N56)(N43)N87)[C@H]1CCC(=O)[O-]
- a reduced two electron carrier (MNXM36; metacycM:Donor-H2), H4*, charge 0, SMILES [H][*]([H])([H])[H]
- ATP (MNXM3; chebi:30616), C10H12N5O13P3, charge -4, SMILES NC1=NC=NC2=C1N=CN2[C@@H]1O[C@H](COP(=O)([O-])OP(=O)([O-])OP(=O)([O-])[O-])[C@@H](O)[C@H]1O
- H2O (WATER; mnx:WATER), H2O, charge 0, SMILES [H]O[H]
- ADP (MNXM40333; chebi:456216), C10H12N5O10P2, charge -3, SMILES NC1=NC=NC2=C1N=CN2[C@@H]1O[C@H](COP(=O)([O-])OP(=O)([O-])[O-])[C@@H](O)[C@H]1O
- 15,17(3)-seco-F430-17(3)-acid (MNXM7345; chebi:136888), C42H47N6NiO14, charge -5, SMILES C[C@@]12CC(=O)N[C@@]13C[C@H]1[C@@H](CCC(=O)[O-])[C@](C)(CC(N)=O)C4=[N+]1[Ni-2]15N6C(=CC7=[N+]1[C@H](C4)[C@@H](CC(=O)[O-])[C@@H]7CCC(=O)[O-])[C@@H](CCC(=O)[O-])[C@H](CC(=O)[O-])C6=CC(=[N+]35)[C@H]2CCC(=O)[O-]
- Acceptor (MNXM8975; keggC:C00028)
- phosphate (MNXM9; chebi:43474), HO4P, charge -2, SMILES [H]OP(=O)([O-])[O-]
EC numbers: 6.3.3.7 (Ni-sirohydrochlorin a,c-diamide reductive cyclase)

The same reaction in each source database:
- MetaCyc RXN-8061: ATP + Ni-sirohydrochlorin a,c-diamide + 3 a reduced two electron carrier + H2O => ADP + phosphate + 15,173-seco-F430-173-acid + 3 an oxidized electron carrier
- ModelSEED rxn46441: H2O + ATP + dihydrocorphinate + 3 Donor-H2 = ADP + Phosphate + 3 Acceptor + factor F430 seco-precursor
